Caption: The signaling pathways that rosmanol (R), carnosol (C), and their combination (R + C) target in RA. The intensity of inhibition is proportional to the line width of the inhibition symbol.
Paper: Rosmanol and Carnosol Synergistically Alleviate Rheumatoid Arthritis through Inhibiting TLR4/NF-κB/MAPK Pathway. Lianchun Li, et al. Molecules. 2022 Jan;27(1):78. PMC8746366, F8
Pathway figure: Rosmanol and Carnosol Synergistically Alleviate Rheumatoid Arthritis through Inhibiting TLR4/NFKB/MAPK Pathway
